A drug

Properties:
- Formula: C14H12ClNO2
- Exact mass: 261.0557
- Mol weight: 261.70

Efficacy:
- Antihypertensive, Diuretic

Name of this drug: Cicletanine (USAN/INN)
KEGG drug D03487

Classification:
- Anatomical Therapeutic Chemical (ATC) classification > C CARDIOVASCULAR SYSTEM > C03 DIURETICS > C03B LOW-CEILING DIURETICS, EXCL. THIAZIDES > C03BX Other low-ceiling diuretics > C03BX03 Cicletanine

Comment:
- Fropyridine derivative
- ATC code: C03BX03
- Chemical structure group: DG00271

Cross-references:
- CAS: 89943-82-8
- PubChem: 17397623
- LigandBox: D03487
- NIKKAJI: J55.610F
